Pathway figure: Neuronal and extraneuronal release of ATP and NAD+ in smooth muscle
Paper: Neuronal and extraneuronal release of ATP and NAD+ in smooth muscle. Violeta N. Mutafova-Yambolieva. IUBMB Life. ;64(10):817-824. PMC3458179, F2

Caption: NAD+ is the primary neurotransmitter mediating purinergic inhibitory regulation of colon motility (, ). ADP-ribose (ADPR), a metabolite of NAD+, could also be a factor in inhibitory neurotransmission, either as a neurotransmitter or a metabolite of extracellular NAD+ (). NAD+ is stored in and released from neural vesicles in nerve varicosities into the neuro-effector junction (NEJ) upon action potential firings (APs). NAD+ binds to postjunctional P2Y1 receptors (, ) on PDGFRα+ cells () and mediate activation of phospholipase (PLC), formation of inositol 1,4,5-trisphosphate (IP3), release of Ca2+ from intracellular stores (i.e., sarcoplasmic reticulum, SR) and activation of small-conductance K+ channels (SK3). Hyperpolarization transients (i.e., inhibitory junction potentials, IJPs) conduct to smooth muscle cells (SMC) via gap junctions (GJ) between PDGFRα+ cells and SMC (). IJPs reduce excitability and cause muscle relaxation. NAD+ is rapidly degraded to ADPR by CD38 and/or an unknown metabolic pathway (). ADPR is further degraded to adenosine 5′-monophosphate (AMP) and adenosine (ADO) by well-known pathways (not shown). ADPR also binds to postjunctional P2Y1 receptors and produces responses identical to NAD+ (). ATP is also released in colonic muscles upon electrical field stimulation, but it appears to originate primarily from non-neuronal sources. ATP is quickly degraded to adenosine 5′-diphosphate (ADP), AMP, and ADO. ADO can activate P1 G-protein-coupled receptors on SMC membrane. ATP and ADP may participate in the post-junctional responses mediated by P2Y1 receptors (dotted arrows), but data shown in suggest that ATP also binds to additional P2Y receptors (P2YRs) expressed by SMCs and possibly other cell types. Purine binding to P2YRs in SMCs activates SK channels and non-selective cation channels (NSCC). With cells at physiological gradients and potentials, the dominant responses of SMCs to ATP and NAD+ are activation of inward current (). Thus, it is unlikely that IJPs due to transduction of the purinergic neurotransmitter signal could be mediated by SMCs.
